ST8SIA4, ST8 alpha-N-acetyl-neuraminide alpha-2,8-sialyltransferase 4 (Macaca mulatta)
============================================================

Lipid-related gene in the LIPID MAPS Proteome Database (LMP014923). Gene ID 702400. UniProt F6ZNX8.

Map Location: chromosome:6
GO function: alpha-N-acetylneuraminate alpha-2,8-sialyltransferase activity (IEA)
GO process: ganglioside biosynthetic process (IEA); N-glycan processing (IEA)
GO component: integral component of Golgi membrane (IEA)
Domains: Glycosyl transferase, family 29; Sialyltransferase